Organism: Homo sapiens
Source: CPAD, pathway

Members (2):
1. IL13RA2, S100A4

Category: Src/PI3K-Akt/mTOR signaling pathway